A KEGG ortholog group

Pathways
  Meiosis - yeast (map04113)

Functional classification
  KEGG Orthology (KO) > Brite Hierarchies > Protein families: genetic information processing > Chromosome and associated proteins
  Chromosome and associated proteins > Eukaryotic type > Meiosis-specific proteins > Cohesin complex and associated proteins

The ortholog described above: meiotic recombination protein REC8, fungi type
KEGG ortholog K12780
Symbol: REC8

Genes in model organisms
  Saccharomyces cerevisiae (budding yeast): REC8
  Schizosaccharomyces pombe (fission yeast): rec8

References
  Cha RS et al. Progression of meiotic DNA replication is modulated by interchromosomal interaction proteins, negatively by Spo11p and positively by Rec8p. Genes Dev 14:493-503 (2000) doi:10.1101/gad.14.4.493
